Stabilization and accumulation of cytoplasmic beta-catenin (Canonical) ( Xenopus axis formation Wnt signaling pathway Diagram )

Organism: Xenopus laevis
Source: INOH (Pathway Commons 12) P219

Evidence (PubMed): 15473860

Steps in order:

Step 1: Phosphorylation reaction
Reaction: Arrow/LRP5/6 → Arrow/LRP5/6_p {phosphorylated}
Compartment: plasma membrane (integral to plasma membrane)
Where:
  Arrow/LRP5/6: family of Homo sapiens LRP6, LRP5; Drosophila melanogaster arr
  Arrow/LRP5/6_p: family of Homo sapiens LRP6, LRP5; Drosophila melanogaster arr
Evidence (PubMed): 15473860, 14731402
Next: step 3

Step 2: Dissociation
Reaction: Axin:APC:beta-catenin:GSK-3 {form 1} → GSK-3 + beta-catenin + Axin + APC
Compartment: cytosol
Where:
  Axin:APC:beta-catenin:GSK-3 {form 1} = complex of Axin, GSK-3, APC, beta-catenin
  Axin: family of Homo sapiens AXIN1, AXIN2; Drosophila melanogaster Axn; Xenopus laevis axin1.L
  GSK-3: any of GSK3B
  APC: family of Homo sapiens APC; Caenorhabditis elegans apr-1; Drosophila melanogaster Apc; Xenopus laevis apc.L
  beta-catenin: family of Homo sapiens CTNNB1; Caenorhabditis elegans wrm-1; Drosophila melanogaster arm; Xenopus laevis ctnnb1.L
Evidence (PubMed): 15473860
Follows, from another pathway: Signaling without Wnt (Canonical) ( Xenopus axis formation Wnt signaling pathway Diagram ); Beta catenin degradation signaling (Canonical) ( Xenopus axis formation Wnt signaling pathway Diagram )
Next: step 3, step 7

Step 3: Binding
Reaction: Axin [cytosol] + Arrow/LRP5/6_p {phosphorylated} [plasma membrane (integral to plasma membrane)] → Axin:Arrow/LRP5/6 [plasma membrane]
Where:
  Axin:Arrow/LRP5/6 = complex of Arrow/LRP5/6_p {phosphorylated}, Axin
Evidence (PubMed): 15473860, 12636921, 14731402, 11336703
Next: step 5

Step 4: Binding
Reaction: Dsh [cytosol] + Frizzled [plasma membrane (integral to plasma membrane)] → Frizzled:Dsh {form 1} [plasma membrane]
Where:
  Dsh: family of Homo sapiens DVL2, DVL1, DVL3, DVL1P1; Drosophila melanogaster dsh
  Frizzled: family of Homo sapiens O16147, FZD9, FZD7, FZD1, FZD8, FZD2, FZD10, FZD5, FZD4, FZD3, FZD6; Drosophila melanogaster fz2
  Frizzled:Dsh {form 1} = complex of Dsh, Frizzled
Evidence (PubMed): 15473860, 14636582
Next: step 5, step 6, step 7

Step 5: Binding
Reaction: Dsh + Axin → Dsh:Axin {form 1}
Compartment: plasma membrane (extrinsic to internal side of plasma membrane)
Where:
  Dsh:Axin {form 1} = complex of Axin, Dsh
Evidence (PubMed): 10688669, 15473860

Step 6: Phosphorylation reaction
Reaction: Dsh → Dsh_p {phosphorylated}
Compartment: plasma membrane (extrinsic to internal side of plasma membrane)
Catalyst: CKIe
Where:
  Dsh_p: family of Homo sapiens DVL2, DVL1, DVL3, DVL1P1; Drosophila melanogaster dsh
  CKIe: family of Homo sapiens CSNK1E; Xenopus laevis csnk1e.L
Evidence (PubMed): 10517632, 10656974

Step 7: Binding
Reaction: GSK-3 [cytosol] + GBP/Frat [cytosol] + Dsh [plasma membrane (extrinsic to internal side of plasma membrane)] → Dsh:GBP/Frat:GSK-3 [plasma membrane (extrinsic to internal side of plasma membrane)]
Where:
  GBP/Frat: family of Homo sapiens FRAT2, FRAT1; Xenopus laevis frat2.S
  Dsh:GBP/Frat:GSK-3 = complex of GSK-3, Dsh, GBP/Frat
Evidence (PubMed): 10882137, 10684251, 9635432, 15473860, 10428961

Participating genes (5): apc.L, axin1.L, csnk1e.L, ctnnb1.L, frat2.S
Homo sapiens genes: APC, AXIN1, AXIN2, CSNK1E, CTNNB1, DVL1, DVL1P1, DVL2, DVL3, FRAT1, FRAT2, FZD1, FZD10, FZD2, FZD3, FZD4, FZD5, FZD6, FZD7, FZD8, FZD9, GSK3B, LRP5, LRP6, O16147
Drosophila melanogaster genes: Apc, Axn, arm, arr, dsh, fz2
Caenorhabditis elegans genes: apr-1, wrm-1